Pathway figure: Plasma AB mediates systemic insulin resistance in the interaction between Alzheimer disease and diabetes
Paper: Plasma Aβ: A Possible Missing Link Between Alzheimer Disease and Diabetes. Naoyuki Sato, et al. Diabetes. 2013 Apr;62(4):1005-1006. PMC3609572, F1
Automatic matches of the figure's words to Homo sapiens gene names (unchecked): STAT5B, STAT6, CISH, STAT2, JAK1, STAT1, JAK3, STAT5A, STAT4, STAT3, TYK2, JAK2

Caption: Plasma Aβ mediates systemic insulin resistance in the interaction between Alzheimer disease and diabetes. In this issue of Diabetes, Zhang et al. () report that plasma Aβ causes hepatic insulin resistance via the JAK/STAT/SOCS pathway in vivo.
